# BirA regulon

Organism: Idiomarina baltica OS145
Source: RegPrecise 3
Regulator type: Transcription factor
Regulation mode: repressor
Size: 5 genes in 2 operons
Method: comparative genomics reconstruction; positions are relative to the first gene's start codon

Regulated operons:
Operon bioA
  Site: CTGTCAATT-(15)-ACTTTACAA at -44 (score 6.8)
  bioA (OS145_05987): Adenosylmethionine-8-amino-7-oxononanoate aminotransferase (EC 2.6.1.62)
Operon bioB-bioF-bioC-bioD
  Site: TTGTAAAGT-(15)-AATTGACAG at -95 (score 6.8)
  bioB (OS145_05992): Biotin synthase (EC 2.8.1.6)
  bioF (OS145_05997): 8-amino-7-oxononanoate synthase (EC 2.3.1.47)
  bioC (OS145_06002): Biotin biosynthesis protein BioC
  bioD (OS145_06007): Dethiobiotin synthetase (EC 6.3.3.3)

Biological process: Biotin biosynthesis
Effector: Biotin
Regulator family: BirA
Regulator locus tag: OS145_03542
Regulog: BirA - Alteromonadales
